Organism: Homo sapiens
Source: UbiBrowser, known E3 ligase substrates

Substrates (7):
- HERPUD1 (homocysteine inducible ER protein with ubiquitin like domain 1): PMID 17420289
- SH3RF1 (SH3 domain containing ring finger 1): PMID 15659549
- KCNJ2 (potassium inwardly rectifying channel subfamily J member 2): PMID 22199232
- HEY2 (hes related family bHLH transcription factor with YRPW motif 2): PMID 17420289
- PDCD6IP (programmed cell death 6 interacting protein): PMID 19393081
- HGS (hepatocyte growth factor-regulated tyrosine kinase substrate): PMID 16084064
- KCNJ1 (potassium inwardly rectifying channel subfamily J member 1): PMID 19710010

E3 family: RING
E3 ubiquitin ligase: SH3RF1 (SH3 domain containing ring finger 1)
